Reaction: NADH + L-arabinono-1,4-lactone + H(+) = L-arabinofuranose + NAD(+)
Mass and charge balanced.

The same reaction in each source database:
- MetaCyc: L-arabinofuranose + NAD+ = L-arabinono-1,4-lactone + NADH + H+
- ModelSEED: NAD + L-Arabinofuranose = NADH + H+ + L-Arabinono-1,4-lactone

Names: L-arabinose 1-dehydrogenase
EC numbers: 1.1.1.46 (L-arabinose 1-dehydrogenase)
Source identifiers: MetaCyc L-ARABINOSE-1-DEHYDROGENASE-RXN, ModelSEED rxn42428
MetaNetX MNXR196513
